DNAJC17
Organism: Homo sapiens
Identifier: Q9NVM6
Protein name: DnaJ homolog subfamily C member 17

Regulation collected from pathway and interaction resources:
AR (Androgen receptor) regulates transcription of DNAJC17 [HTRIdb; PMID 20610535]
GATA3 (Trans-acting T-cell-specific transcription factor GATA-3) induces transcription of DNAJC17 [HTRI, HTRIdb, DoRothEA confidence D; PMID 19559773]

Intercellular roles and location: intracellular